Organism: Mus musculus

Receptors in cell-cell communication lists:
- Adgrb3 (Adhesion G protein-coupled receptor B3): listed by CellChatDB v2, ConnectomeDB2025, OmniPath ligrecextra; ADGRB signalling; cell-cell contact; inferred from the human pair; PMID 31462748, 21262840, 28968187

Ligand: C1ql1
Protein name: C1q-related factor